Scaffold-Assisted Catalysis: A Novel Domain In the Ste5 Scaffold Protein is Required to Unlock the MAPK Fus3 for Phosphorylation by the MAPKK Ste7
Scaffold-Assisted Catalysis: A Novel Domain In the Ste5 Scaffold Protein is Required to Unlock the MAPK Fus3 for Phosphorylation by the MAPKK Ste7. Matthew Good, et al. Cell. 2009 Mar 20;136(6):1085-1097. PMC2777755, Figure 1

(A) The MAPKKK Ste11 and MAPKK Ste7 function in both the mating and filamentation pathways in yeast. Ste7 must select the appropriate MAPK to phosphorylate in response to input (Fus3 for α-factor, and Kss1 in response starvation). (B) During mating, stimulation with α-factor leads primarily to phosphorylation of Fus3. This reaction requires the scaffold protein Ste5. Starvation input specifically induces the filamentation response through phosphorylation of Kss1. The Ste5 scaffold is not required for filamentation. (C) Expression of a constitutively active allele of MAPKKK Ste11 in a strain lacking Ste5 results only in Kss1 phosphorylation (both Kss1 and Fus3 phosphorylation are observed in strains with Ste5), further indicating that the Ste5 scaffold is required, in vivo, for Ste11➔Ste7➔Fus3 signaling ().

Candidate Homo sapiens genes, from OCR of the figure and alias matching: MAPK12, MAPK1, MAP2K6, MAPK14, DPF2, MAPK13, MAPK8, MAP2K3, MAPK9, MAPK10, MAP2K5, MAP2K4, MAPK11, MAPK3, MAP2K7
